Organism: Mus musculus
Source: PhosphoSitePlus regulatory sites

Modified sites with a known effect (1):
- S343 phosphorylation: GLLRRKIsVLEIKEK | function: enzymatic activity, induced | process: cell growth, inhibited; apoptosis, inhibited; cell motility, inhibited; transcription, altered; cell adhesion, inhibited | note: inhibits ERK5 and p53 sumoylation | PMID 37711550

Protein: Senp2 (SUMO/sentrin specific peptidase 2)
Protein type: DESUMOYLASE; EC 3.4.22.68; Protease; Sumo-specific protease
UniProt: Q91ZX6
